# Cornified envelope formation
KEGG reference pathway map04382
Class: Organismal Systems > Development and regeneration

Interactions and regulation:
- Ultra-long-chain omega-hydroxy fatty acid binds the complex of KRT2 + DSG1 group (DSG1, DSG2, DSG3, DSG4).

Orthologs on the map:
- serine palmitoyltransferase (SPT, spt, K00654) [EC 2.3.1.50]: human SPTLC1, SPTLC3, SPTLC2; budding yeast LCB2, LCB1
- ceramide glucosyltransferase (UGCG, K00720) [EC 2.4.1.80]: human UGCG
- glucosylceramidase (GBA, srfJ, K01201) [EC 3.2.1.45]: human GBA1
- furin (FURIN, PCSK3, K01349) [EC 3.4.21.75]: human FURIN
- calpain-1 (CAPN1, K01367) [EC 3.4.22.52]: human CAPN1
- bleomycin hydrolase (BLMH, pepC, K01372) [EC 3.4.22.40]: human BLMH; budding yeast LAP3
- protein-arginine deiminase (K01481) [EC 3.5.3.15]: human PADI2, PADI1, PADI6, PADI3
- histidine ammonia-lyase (hutH, HAL, K01745) [EC 4.3.1.3]: human HAL
- serine/threonine-protein phosphatase 2A regulatory subunit A (PPP2R1, K03456): human PPP2R1A, PPP2R1B; budding yeast TPD3
- serine/threonine-protein phosphatase 2A regulatory subunit B (PPP2R2, K04354): human PPP2R2A, PPP2R2B, PPP2R2C, PPP2R2D; budding yeast CDC55
- serine/threonine-protein phosphatase 2A catalytic subunit (PPP2C, K04382) [EC 3.1.3.16]: human PPP2CA, PPP2CB; budding yeast PPH21, PPH22
- caspase 14 (CASP14, K04401) [EC 3.4.22.-]: human CASP14
- 3-dehydrosphinganine reductase (KDSR, kdsr, K04708) [EC 1.1.1.102]: human KDSR; budding yeast TSC10
- transglutaminase 1 (TGM1, K05619) [EC 2.3.2.13]: human TGM1
- transglutaminase 3 (TGM3, K05620) [EC 2.3.2.13]: human TGM3
- transglutaminase 5 (TGM5, K05622) [EC 2.3.2.13]: human TGM5
- ATP-binding cassette, subfamily A (ABC1), member 12 (ABCA12, K05646): human ABCA12
- tight junction protein 1 (TJP1, ZO1, K05701): human TJP1
- claudin (CLDN, K06087): human CLDN24, CLDN34, CLDN16, CLDN4, CLDN3, CLDN7, CLDN23, CLDN19, CLDN14, CLDN15, CLDN17, CLDN20, CLDN11, CLDN18, CLDN22, CLDN25, CLDN5, CLDN12, CLDN10, CLDN8, CLDN6, CLDN2, CLDN1, CLDN9
- occludin (OCLN, K06088): human OCLN
- collagen type IV alpha (COL4A, K06237): human COL4A1, COL4A2, COL4A3, COL4A4, COL4A5, COL4A6
- laminin, alpha 3/5 (LAMA3_5, K06240): human LAMA3, LAMA5
- laminin, beta 3 (LAMB3, K06244): human LAMB3
- laminin, gamma 2 (LAMC2, K06246): human LAMC2
- integrin alpha 6 (ITGA6, CD49f, K06485): human ITGA6
- integrin beta 4 (ITGB4, CD104, K06525): human ITGB4
- desmoglein 1 (DSG1, K07596): human DSG1
- desmoglein 2 (DSG2, K07597): human DSG2
- desmoglein 3 (DSG3, K07598): human DSG3
- desmoglein 4 (DSG4, K07599): human DSG4
- desmocollin 1 (DSC1, K07600): human DSC1
- collagen type XVII alpha (COL17A, BP180, K07603): human COL17A1
- type I keratin, acidic (KRT1, K07604): human 100653049, KRT40, KRT25, KRT28, KRT24, KRT23, KRT27, KRT26, KRT9, KRT10, KRT12, KRT13, KRT14, KRT15, KRT16, KRT17, KRT18, KRT19, KRT31, KRT32, KRT33A, KRT33B, KRT34, KRT35, KRT39, KRT20, KRT38, KRT37, KRT36
- type II keratin, basic (KRT2, K07605): human KRT71, KRT74, KRT72, KRT80, KRT78, KRT6C, KRT73, KRT79, KRT77, KRT1, KRT2, KRT3, KRT4, KRT5, KRT6A, KRT6B, KRT7, KRT8, KRT81, KRT82, KRT83, KRT84, KRT85, KRT86, KRT76, KRT75
- arachidonate 12-lipoxygenase (R-type) (ALOX12B, K08021) [EC 1.13.11.-]: human ALOX12B
- prostasin (PRSS8, K08664) [EC 3.4.21.-]: human PRSS8
- suppressor of tumorigenicity protein 14 (ST14, PRSS14, K08670) [EC 3.4.21.109]: human ST14
- proprotein convertase subtilisin/kexin type 6 (PCSK6, K08672) [EC 3.4.21.-]: human PCSK6
- soluble epoxide hydrolase / lipid-phosphate phosphatase (EPHX2, K08726) [EC 3.3.2.10, 3.1.3.76]: human EPHX2
- solute carrier family 27 (fatty acid transporter), member 1/4 (SLC27A1_4, FATP1_4, K08745) [EC 6.2.1.-]: human SLC27A4, SLC27A1; budding yeast FAT1
- junction plakoglobin (JUP, PG, K10056): human JUP
- elongation of very long chain fatty acids protein 1 (ELOVL1, K10247) [EC 2.3.1.199]: human ELOVL1
- elongation of very long chain fatty acids protein 4 (ELOVL4, K10249) [EC 2.3.1.199]: human ELOVL4
- desmoplakin (DSP, K10381): human DSP
- dystonin (DST, K10382): human DST
- envoplakin (EVPL, K10383): human EVPL
- filaggrin (FLG, K10384): human FLG, FLG2
- loricrin (LOR, K10385): human LORICRIN
- periplakin (PPL, K10386): human PPL
- plakophilin 1 (PKP1, K10387): human PKP1
- plectin (PLEC, K10388): human PLEC
- serine/threonine-protein phosphatase 2A regulatory subunit B'' (PPP2R3, K11583): human PPP2R3B, PPP2R3C, PPP2R3A
- serine/threonine-protein phosphatase 2A regulatory subunit B' (PPP2R5, K11584): human PPP2R5A, PPP2R5B, PPP2R5C, PPP2R5D, PPP2R5E; budding yeast RTS1
- plakophilin 2 (PKP2, K12642): human PKP2
- abhydrolase domain-containing protein 5 (ABHD5, CGI-58, K13699) [EC 2.3.1.51]: human ABHD5
- collagen type VII alpha (COL7A, K16628): human COL7A1
- omega-hydroxyceramide transacylase (PNPLA1, K16813) [EC 2.3.1.296]: human PNPLA1
- non-lysosomal glucosylceramidase (GBA2, K17108) [EC 3.2.1.45]: human GBA2
- protein S100-A10 (S100A10, K17274): human S100A10
- ultra-long-chain fatty acid omega-hydroxylase (CYP4F22, K17731) [EC 1.14.14.177]: human CYP4F22
- trichohyalin (TCHH, K18626): human TCHH
- hydroperoxy icosatetraenoate dehydratase/isomerase (ALOXE3, K18684) [EC 4.2.1.152, 5.4.4.7]: human ALOXE3
- protein S100-A7 (S100A7, K21126): human S100A7A, S100A7
- protein S100-A8 (S100A8, K21127): human S100A8
- protein S100-A9 (S100A9, K21128): human S100A9
- epoxide hydrolase 3 (EPHX3, K22368) [EC 3.3.2.10]: human EPHX3
- corneodesmosin (CDSN, K23457): human CDSN
- hornerin (HRNR, FLG3, K23757): human HRNR
- protein S100-A1 (S100A1, K23758): human S100A1
- protein S100-A2 (S100A2, K23759): human S100A2
- protein S100-A3 (S100A3, S100E, K23760): human S100A3
- protein S100-A4 (S100A4, K23761): human S100A4
- protein S100-A5 (S100A5, S100D, K23762): human S100A5
- protein S100-A6 (S100A6, K23764): human S100A6
- protein S100-A11/13 (S100A11_13, S100C, K23765): human S100A11, S100A13
- protein S100-A12 (S100A12, K23766): human S100A12
- protein S100-A14 (S100A14, K23767): human S100A14
- protein S100-A16 (S100A16, S100F, K23768): human S100A16
- trichohyalin-like protein 1 (TCHHL1, S100A17, K23769): human TCHHL1
- short-chain dehydrogenase/reductase family 9C member 7 (SDR9C7, K24425) [EC 1.1.1.-]: human SDR9C7
- retroviral-like aspartic protease 1 (ASPRV1, K24552) [EC 3.4.23.-]: human ASPRV1
- very-long-chain ceramide synthase / ultra-long-chain ceramide synthase (CERS3, LASS3, K24622) [EC 2.3.1.297, 2.3.1.298]: human CERS3
- involucrin (IVL, K28330): human IVL
- small proline-rich protein (SPRR, K28331): human SPRR5, SPRR4, SPRR1A, SPRR1B, SPRR2A, SPRR2B, SPRR2D, SPRR2E, SPRR2F, SPRR2G, SPRR3
- late cornified envelope protein (LCE, K28332): human LCE7A, LCE4A, LCE5A, LCE2B, LCE1A, LCE1B, LCE1C, LCE1D, LCE1E, LCE1F, LCE2A, LCE2C, LCE2D, LCE3A, LCE3B, LCE3C, LCE3E, LCE3D
- transmembrane protein 79 (TMEM79, K28333): human TMEM79
- kazrin (KAZN, K28344): human KAZN
- plakophilin 3 (PKP3, K28841): human PKP3

Compounds:
- L-Glutamine (C00064)
- Calcium cation (C00076)
- L-Histidine (C00135)
- Palmitoyl-CoA (C00154)
- Fatty acid (C00162)
- Cholesterol (C00187)
- Urocanate (C00785)
- Sphinganine (C00836)
- 5-Oxoproline (C01879)
- 3-Dehydrosphinganine (C02934)
- Ultra-long-chain fatty acid (C22352)
- Ultra-long-chain omega-hydroxy fatty acid (C22353)
- Ultra-long-chain omega-hydroxy fatty acyl-CoA (C23027)
- Ultra-long-chain omega-hydroxyceramide (C23028)
- linoleate-esterified acylceramide (C23029)
- Acylglucosylceramide (C23030)

Network elements (human):
- Localization of envoplakin and periplakin to the plasma membrane (PM) (N01922)
- Closslinking of envoplakin, periplakin and involucrin (N01923)
- Loricrin oligomerization with small proline-rich proteins and further stabilization (N01924)
- Ultra-long-chain omega-hydroxy fatty acyl-CoA synthesis (N01925)
- Sphinganine synthesis (N01926)
- Acylglucosylceramide synthesis (N01927)
- Transport of lipids into lamellar body (LB) (N01928)
- Peroxidation and deglycosylation of acylglucosylceramide (N01929)
- Processing of profilaggrin to filaggrin and binding to keratin filaments (N01930)
- Processing of filaggrin to amino acids (N01931)
- Histidine conversion to urocanic acid (N01932)

Related pathways:
- Sphingolipid metabolism (map00600)

References:
- Candi E et al. The cornified envelope: a model of cell death in the skin. Nat Rev Mol Cell Biol 6:328-40 (2005) doi:10.1038/nrm1619
- Egawa G and Kabashima K. Barrier dysfunction in the skin allergy. Allergol Int 67:3-11 (2018) doi:10.1016/j.alit.2017.10.002
- Ishitsuka Y and Roop DR. Loricrin: Past, Present, and Future. Int J Mol Sci 21:ijms21072271 (2020) doi:10.3390/ijms21072271
- Gallegos-Alcala P et al. The Keratinocyte as a Crucial Cell in the Predisposition, Onset, Progression, Therapy and Study of the Atopic Dermatitis. Int J Mol Sci 22:ijms221910661 (2021) doi:10.3390/ijms221910661
- Goleva E et al. Epithelial barrier repair and prevention of allergy. J Clin Invest 129:1463-1474 (2019) doi:10.1172/JCI124608
- Breiden B and Sandhoff K. The role of sphingolipid metabolism in cutaneous permeability barrier formation. Biochim Biophys Acta 1841:441-52 (2014) doi:10.1016/j.bbalip.2013.08.010
- Yamamoto H et al. Skin permeability barrier formation by the ichthyosis-causative gene FATP4 through formation of the barrier lipid omega-O-acylceramide. Proc Natl Acad Sci U S A 117:2914-2922 (2020) doi:10.1073/pnas.1917525117
- Ge F et al. Role of Omega-Hydroxy Ceramides in Epidermis: Biosynthesis, Barrier Integrity and Analyzing Method. Int J Mol Sci 24:ijms24055035 (2023) doi:10.3390/ijms24055035
- PubMed ids linked to this entry: 15803139, 23954553, 29153780, 30776025, 36902463, 31974308, 32218335, 34639001
